dTDP-3-amino-3,6-dideoxy-alpha-D-glucopyranose (cpd24041) in ModelSEED biochemistry

formula C16H26N3O14P2, charge -1, mass 547.0; SMILES Cc1cn([C@H]2C[C@H](O)[C@@H](COP(=O)([O-])OP(=O)([O-])O[C@H]3O[C@H](C)[C@@H](O)[C@H]([NH3+])[C@H]3O)O2)c(=O)[nH]c1=O; InChIKey KVYJLJOGNUNRJK-HALQBZCBSA-M

MetaCyc CPD-13781

Consumed in:
- 2 S-Adenosyl-L-methionine + dTDP-3-amino-3,6-dideoxy-alpha-D-glucopyranose <=> 2 S-Adenosyl-homocysteine + 2 H+ + dTDP-D-mycaminose (rxn23170, EC 2.1.1.235)
- 2-Oxoglutarate + dTDP-3-amino-3,6-dideoxy-alpha-D-glucopyranose <=> L-Glutamate + dTDP-3-oxo-6-deoxy-alpha-D-glucose (rxn23191, EC 2.6.1.89)
- Acetyl-CoA + dTDP-3-amino-3,6-dideoxy-alpha-D-glucopyranose <=> CoA + H+ + dTDP-3-acetamido-3,6-dideoxy-alpha-D-glucopyranose (rxn45218)